Relations of Homo sapiens PPP4C in Comparative Toxicogenomics Database, through Pathway Commons

PPP4C is affected by (+)-catechin [PMID 24763279]; 2,2',4,4'-Tetrabromodiphenyl ether [PMID 31675489]; 3,3',5,5'-tetrabromobisphenol A [PMID 31675489]; Arsenic Trioxide [PMID 15894607]; Selenium [PMID 19244175]; Vitamin E [PMID 19244175]; acetylsalicylic acid [PMID 15928584]; acrolein [PMID 32699268]; all-trans-retinoic acid [PMID 15894607]; alpha-pinene [PMID 32699268]; aristolochic acid A [PMID 33212167]; atrazine [PMID 22378314]; benzo[a]pyrene [PMID 27901495]; bisphenol A [PMID 25047013, 35598803]; decabromodiphenyl ether [PMID 31675489]; diazinon [PMID 22964155]; disodium selenite [PMID 18175754]; ivermectin [PMID 32959892]; lead(0) [PMID 28903495]; nickel atom [PMID 24768652, 25583101]; ozone [PMID 32699268, 35430440]; testosterone enanthate [PMID 17440010]; volatile organic compound [PMID 32699268].